pifithrin (part 1 of 2)
Homo sapiens, Comparative Toxicogenomics Database, MeSH C121565

Pifithrin results in increased expression of protein:
- MTOR, SNAI1, SNAI2 (PMID 32687844)
- CCNB1, CDK1 (PMID 16620711)
- APAF1 (PMID 28483490)
- CDKN1A (PMID 22044530)
- CYP1A1 (PMID 15698582)
- CYP1A2 (PMID 16258175)

Pifithrin results in decreased expression of protein:
- BAX, CDKN1A, TP53 (PMID 12893085)
- CDH1, NCOA4 (PMID 32687844)
- MITF, TYR (PMID 19098008)
- PMAIP1 (PMID 21810437)

Pifithrin results in decreased expression of mRNA:
- EDN1, EDNRB, KIT, KITLG, MC1R, MITF, TYR (PMID 19098008)
- LASP1NB (PMID 28232485)

Pifithrin results in increased expression of mRNA:
- CYP1A2, CYP1B1 (PMID 16258175)
- CCNB1 (PMID 16620711)
- CYP1A1 (PMID 15843497)
- LASP1 (PMID 28232485)

Pifithrin results in decreased activity of protein:
- CYP1A1, CYP1A2, CYP1B1 (PMID 16258175)
- TP53 (PMID 20878077)

Pifithrin results in increased expression of protein modified form:
- MAPK1, MAPK3 (PMID 28483490)

Pifithrin affects the localization of protein:
- AHR (PMID 15843497)

Pifithrin results in increased cleavage of protein:
- CASP3 (PMID 28483490)

Pifithrin results in increased phosphorylation of protein:
- CDK1 (PMID 16620711)

Pifithrin results in decreased phosphorylation of protein:
- TP53 (PMID 19735649)

Interactions in context:
- pifithrin inhibits the reaction [Tetrachlorodibenzodioxin results in increased expression of ADM mRNA] (PMID 20064835)
- [Copper Sulfate co-treated with pifithrin] results in increased phosphorylation of AKT1 protein (PMID 15001399)
- [pifithrin co-treated with Paclitaxel] results in decreased phosphorylation of AKT1 protein (PMID 18516295)
- pifithrin inhibits the reaction [5-Methoxypsoralen results in decreased phosphorylation of AKT1 protein] (PMID 30576070)
- pifithrin inhibits the reaction [di-n-propyldithiocarbamate results in decreased expression of and results in decreased phosphorylation of AKT1 protein] (PMID 32687844)
- pifithrin inhibits the reaction [Fingolimod Hydrochloride results in decreased phosphorylation of AKT1 protein] (PMID 25939952)
- pifithrin results in increased expression of and results in increased phosphorylation of AKT1 protein (PMID 32687844)
- pifithrin inhibits the reaction [sodium arsenite results in increased expression of ATF3 mRNA] (PMID 26148435)
- pifithrin inhibits the reaction [Etoposide results in increased phosphorylation of and affects the localization of ATM protein] (PMID 26259609)
- pifithrin inhibits the reaction [5-Methoxypsoralen results in increased expression of BAS protein] (PMID 30576070)
- pifithrin inhibits the reaction [Asbestos, Amosite affects the localization of BAX protein] (PMID 16357363)
- pifithrin inhibits the reaction [Cisplatin results in increased expression of BAX protein] (PMID 21660965)
- pifithrin inhibits the reaction [CITED2 mutant form promotes the reaction [Cisplatin results in increased expression of BAX protein]] (PMID 21660965)
- pifithrin inhibits the reaction [[Cysteine Proteinase Inhibitors results in decreased activity of USP8 protein] which results in increased expression of BAX protein] (PMID 35022897)
- pifithrin inhibits the reaction [Gentian Violet promotes the reaction [TP53 protein results in increased expression of BAX mRNA]] (PMID 24535435)
- pifithrin inhibits the reaction [Particulate Matter affects the localization of BAX protein] (PMID 16946128)
- pifithrin inhibits the reaction [Pyrroles analog results in increased expression of BAX protein] (PMID 30543781)
- pifithrin inhibits the reaction [Reactive Oxygen Species results in increased expression of BAX protein] (PMID 26884717)
- pifithrin inhibits the reaction [Smoke analog results in increased expression of BAX mRNA] (PMID 23665932)
- pifithrin inhibits the reaction [Smoke analog results in increased expression of BAX protein] (PMID 23665932)
- pifithrin inhibits the reaction [3-(2-hydroxy-4-(1,1-dimethylheptyl)phenyl)-4-(3-hydroxypropyl)cyclohexanol results in increased expression of BBC3 protein] (PMID 32540572)
- pifithrin inhibits the reaction [5-Methoxypsoralen results in increased expression of BBC3 protein] (PMID 30576070)
- pifithrin inhibits the reaction [[Cysteine Proteinase Inhibitors results in decreased activity of USP8 protein] which results in increased expression of BBC3 protein] (PMID 35022897)
- pifithrin inhibits the reaction [Gentian Violet promotes the reaction [TP53 protein results in increased expression of BBC3 mRNA]] (PMID 24535435)
- pifithrin inhibits the reaction [Simvastatin results in increased expression of BBC3 mRNA] (PMID 20045437)
- pifithrin inhibits the reaction [Simvastatin results in increased expression of BBC3 protein] (PMID 20045437)
- [pifithrin co-treated with Arsenic Trioxide] results in decreased expression of BCL2 protein (PMID 35030298)
- [pifithrin co-treated with Paclitaxel] results in increased phosphorylation of BCL2 protein (PMID 18516295)
- pifithrin inhibits the reaction [Pyrroles analog results in decreased expression of BCL2 protein] (PMID 30543781)
- pifithrin inhibits the reaction [Reactive Oxygen Species results in decreased expression of BCL2 protein] (PMID 26884717)
- pifithrin inhibits the reaction [Silybin results in increased cleavage of BID protein] (PMID 16777994)
- benzyloxycarbonylleucyl-leucyl-leucine aldehyde inhibits the reaction [[pifithrin co-treated with Topotecan] results in increased degradation of BIRC5 protein] (PMID 19812371)
- [Topotecan co-treated with pifithrin] results in increased degradation of BIRC5 protein (PMID 19812371)
- pifithrin inhibits the reaction [Etoposide results in increased expression of and affects the localization of BRCA1 protein] (PMID 26259609)
- pifithrin inhibits the reaction [TP53 protein promotes the reaction [chromium hexavalent ion results in decreased expression of BUB1B protein]] (PMID 22886373)
- pifithrin inhibits the reaction [Silybin results in increased cleavage of and results in increased activity of CASP2 protein] (PMID 16777994)
- pifithrin promotes the reaction [Topotecan results in increased cleavage of CASP2 protein] (PMID 19812371)
- [pifithrin co-treated with Paclitaxel] results in increased cleavage of and results in increased activity of CASP3 protein (PMID 18516295)
- [pifithrin co-treated with thiocholchicine] results in increased cleavage of and results in increased activity of CASP3 protein (PMID 18516295)
- [pifithrin co-treated with Vinorelbine] results in increased cleavage of and results in increased activity of CASP3 protein (PMID 18516295)
- pifithrin inhibits the reaction [2,3,5-trichloro-6-phenyl-(1,4)benzoquinone results in decreased cleavage of CASP3 protein] (PMID 26451628)
- pifithrin inhibits the reaction [2,5-diaziridinyl-3-(hydroxymethyl)-6-methyl-1,4-benzoquinone analog results in decreased expression of CASP3 protein] (PMID 26630137)
- pifithrin inhibits the reaction [5-Methoxypsoralen results in increased cleavage of CASP3 protein] (PMID 30576070)
- pifithrin inhibits the reaction [Mustard Gas results in decreased cleavage of CASP3 protein] (PMID 25448276)
- pifithrin inhibits the reaction [[Oxaliplatin co-treated with Ursodeoxycholic Acid] results in increased activity of CASP3 protein] (PMID 19728331)
- pifithrin inhibits the reaction [PSEN2 protein mutant form promotes the reaction [Staurosporine results in increased activity of CASP3 protein]] (PMID 12556443)
- pifithrin inhibits the reaction [Pyrroles analog results in increased expression of CASP3 protein modified form] (PMID 30543781)
- pifithrin inhibits the reaction [Reactive Oxygen Species results in increased activity of CASP3 protein] (PMID 26884717)
- pifithrin inhibits the reaction [Silicon Dioxide results in increased expression of CASP3 protein modified form] (PMID 31082419)
- pifithrin inhibits the reaction [Silybin results in increased cleavage of and results in increased activity of CASP3 protein] (PMID 16777994)
- pifithrin promotes the reaction [Etoposide results in increased activity of CASP3 protein] (PMID 26259609)
- pifithrin promotes the reaction [Etoposide results in increased cleavage of CASP3 protein] (PMID 26259609)
- [pifithrin results in decreased activity of TP53 protein] results in decreased susceptibility to [Oxaliplatin results in increased activity of CASP3 protein] (PMID 20708607)
- [pifithrin results in increased susceptibility to Plant Preparations] which results in increased cleavage of CASP3 protein (PMID 29698619)
- pifithrin promotes the reaction [Etoposide results in increased activity of CASP7 protein] (PMID 26259609)
- pifithrin inhibits the reaction [[Decitabine co-treated with Busulfan] results in increased activity of CASP8 protein] (PMID 19732952)
- pifithrin inhibits the reaction [[Oxaliplatin co-treated with Ursodeoxycholic Acid] results in increased activity of CASP8 protein] (PMID 19728331)
- pifithrin inhibits the reaction [Silybin results in increased cleavage of and results in increased activity of CASP8 protein] (PMID 16777994)
- pifithrin inhibits the reaction [5-Methoxypsoralen results in increased cleavage of CASP9 protein] (PMID 30576070)
- pifithrin inhibits the reaction [cobaltous chloride results in increased activity of CASP9 protein] (PMID 23380477)
- pifithrin inhibits the reaction [[Decitabine co-treated with Busulfan] results in increased activity of CASP9 protein] (PMID 19732952)
- pifithrin inhibits the reaction [nickel chloride results in increased activity of CASP9 protein] (PMID 23566959)
- pifithrin inhibits the reaction [Particulate Matter results in increased activity of CASP9 protein] (PMID 16946128)
- pifithrin inhibits the reaction [Reactive Oxygen Species results in increased activity of CASP9 protein] (PMID 26884717)
- pifithrin inhibits the reaction [Silybin results in increased cleavage of and results in increased activity of CASP9 protein] (PMID 16777994)
- pifithrin promotes the reaction [Mustard Gas results in increased cleavage of CASP9 protein] (PMID 25448276)
- [pifithrin co-treated with Paclitaxel] results in increased expression of CCNB1 protein (PMID 18516295)
- [pifithrin co-treated with Arsenic Trioxide] results in increased expression of CCNG2 mRNA (PMID 35030298)
- pifithrin inhibits the reaction [sodium arsenite results in decreased expression of CDC25A mRNA] (PMID 26148435)
- [pifithrin co-treated with Paclitaxel] results in increased phosphorylation of CDC25C protein (PMID 18516295)
- pifithrin inhibits the reaction [di-n-propyldithiocarbamate results in increased expression of CDH1 protein] (PMID 32687844)
- [pifithrin co-treated with Paclitaxel] results in decreased phosphorylation of CDK1 protein (PMID 18516295)
- pifithrin inhibits the reaction [2,3,5-trichloro-6-phenyl-(1,4)benzoquinone results in decreased expression of CDK2 protein] (PMID 26451628)
- pifithrin inhibits the reaction [2,3,5-trichloro-6-phenyl-(1,4)benzoquinone results in increased expression of CDKN1A protein] (PMID 26451628)
- pifithrin inhibits the reaction [5-Methoxypsoralen results in increased expression of CDKN1A protein] (PMID 30576070)
- pifithrin inhibits the reaction [[Air Pollutants results in increased abundance of Benzo(a)pyrene] which results in increased expression of CDKN1A mRNA] (PMID 36982514)
- pifithrin inhibits the reaction [[Air Pollutants results in increased abundance of Benzo(a)pyrene] which results in increased expression of CDKN1A protein] (PMID 36982514)
- pifithrin inhibits the reaction [Benzo(a)pyrene results in increased expression of CDKN1A mRNA] (PMID 21887816, 24361490)
- pifithrin inhibits the reaction [[Cysteine Proteinase Inhibitors results in decreased activity of USP8 protein] which results in increased expression of CDKN1A protein] (PMID 35022897)
- pifithrin inhibits the reaction [Decitabine results in increased expression of CDKN1A protein] (PMID 18223691)
- pifithrin inhibits the reaction [Ellagic Acid promotes the reaction [Quercetin results in increased expression of CDKN1A protein]] (PMID 15735102)
- pifithrin inhibits the reaction [Paclitaxel results in increased expression of CDKN1A protein] (PMID 18516295)
- pifithrin inhibits the reaction [Quercetin results in increased expression of CDKN1A protein] (PMID 15735102)
- pifithrin inhibits the reaction [Resveratrol results in increased expression of CDKN1A mRNA] (PMID 11889192)
- pifithrin results in decreased susceptibility to [1-nitropyrene results in increased expression of CDKN1A protein] (PMID 22044530)
- pifithrin inhibits the reaction [Benzo(a)pyrene results in increased expression of CGB3 mRNA] (PMID 24361490)
- pifithrin inhibits the reaction [Etoposide results in increased phosphorylation of CHEK2 protein] (PMID 26259609)
- pifithrin inhibits the reaction [CITED2 mutant form promotes the reaction [Cisplatin results in increased expression of TP53 protein]] (PMID 21660965)
- pifithrin inhibits the reaction [Tetrachlorodibenzodioxin results in increased expression of CXCR4 mRNA] (PMID 20064835)
- pifithrin inhibits the reaction [benzo(a)pyrene diolepoxide I results in increased expression of DDB2 mRNA] (PMID 27694624)
- pifithrin inhibits the reaction [Tetrachlorodibenzodioxin results in increased expression of DDB2 mRNA] (PMID 20064835)
- pifithrin inhibits the reaction [Tetrachlorodibenzodioxin results in increased expression of DUSP1 mRNA] (PMID 20064835)
- pifithrin inhibits the reaction [[KITLG protein co-treated with EDN1 protein] results in increased phosphorylation of TP53 protein] (PMID 19098008)
- pifithrin inhibits the reaction [Benzo(a)pyrene results in increased expression of ERVFRD-1 mRNA] (PMID 24361490)
- pifithrin inhibits the reaction [2,3,5-trichloro-6-phenyl-(1,4)benzoquinone results in increased expression of FAS protein] (PMID 26451628)
- pifithrin inhibits the reaction [Doxorubicin results in increased expression of FAS mRNA] (PMID 11779855)
- pifithrin inhibits the reaction [Doxorubicin results in increased expression of FAS protein] (PMID 11779855)
- pifithrin inhibits the reaction [Tetrachlorodibenzodioxin results in increased expression of FDXR mRNA] (PMID 20064835)
- pifithrin inhibits the reaction [Tetrachlorodibenzodioxin results in increased expression of FOSB mRNA] (PMID 20064835)
- pifithrin inhibits the reaction [di-n-propyldithiocarbamate results in increased degradation of FTH1 protein] (PMID 32687844)
- pifithrin inhibits the reaction [Tetrachlorodibenzodioxin results in increased expression of GADD45A mRNA] (PMID 20064835)
- pifithrin inhibits the reaction [Tetrachlorodibenzodioxin results in increased expression of GDF15 mRNA] (PMID 20064835)
- pifithrin inhibits the reaction [Decitabine results in increased phosphorylation of H2AX protein] (PMID 19732952)
- pifithrin promotes the reaction [Etoposide results in increased expression of H2AX protein] (PMID 26259609)
- pifithrin promotes the reaction [Mustard Gas results in increased phosphorylation of H2AX protein] (PMID 25448276)
- [pifithrin results in decreased phosphorylation of TP53 protein] inhibits the reaction [Oxaliplatin results in increased expression of H2AX protein modified form] (PMID 19735649)
- pifithrin inhibits the reaction [KITLG protein results in increased phosphorylation of TP53 protein] (PMID 19098008)
- pifithrin inhibits the reaction [icaritin results in decreased expression of LDHA mRNA] (PMID 38431053)
- pifithrin inhibits the reaction [icaritin results in decreased expression of LDHA protein] (PMID 38431053)
- pifithrin inhibits the reaction [Iron Compounds results in increased expression of MAPK1 protein modified form] (PMID 28483490)
- pifithrin inhibits the reaction [Iron Compounds results in increased expression of MAPK3 protein modified form] (PMID 28483490)
- pifithrin inhibits the reaction [Silybin results in increased phosphorylation of MAPK8 protein] (PMID 16777994)
- pifithrin inhibits the reaction [Silybin results in increased phosphorylation of MAPK9 protein] (PMID 16777994)
- pifithrin inhibits the reaction [Etoposide results in decreased expression of MMP1 protein] (PMID 18557930)
- pifithrin inhibits the reaction [di-n-propyldithiocarbamate results in decreased expression of MTOR protein] (PMID 32687844)
- pifithrin inhibits the reaction [di-n-propyldithiocarbamate results in increased expression of NCOA4 protein] (PMID 32687844)
- pifithrin inhibits the reaction [Cadmium Chloride results in increased cleavage of NOTCH1 protein] (PMID 25118938)
- [pifithrin co-treated with Arsenic Trioxide] results in decreased expression of PARP1 protein (PMID 35030298)
- [pifithrin co-treated with Arsenic Trioxide] results in increased cleavage of PARP1 protein (PMID 35030298)
- pifithrin inhibits the reaction [[Cysteine Proteinase Inhibitors results in decreased activity of USP8 protein] which results in increased cleavage of PARP1 protein] (PMID 35022897)
- pifithrin inhibits the reaction [[Decitabine co-treated with Busulfan] results in increased cleavage of PARP1 protein] (PMID 19732952)
- pifithrin inhibits the reaction [Fingolimod Hydrochloride results in increased cleavage of PARP1 protein] (PMID 25939952)
- pifithrin inhibits the reaction [goniothalamin results in increased cleavage of PARP1 protein] (PMID 21810437)
- pifithrin inhibits the reaction [Silybin results in increased cleavage of PARP1 protein] (PMID 16777994)
- pifithrin inhibits the reaction [Simvastatin results in increased cleavage of PARP1 protein] (PMID 20045437)
- pifithrin promotes the reaction [Capsaicin results in increased cleavage of and results in increased activity of PARP1 protein] (PMID 22226932)
- pifithrin promotes the reaction [Mustard Gas results in increased cleavage of PARP1 protein] (PMID 25448276)
- [pifithrin results in increased susceptibility to Plant Preparations] which results in increased cleavage of PARP1 protein (PMID 29698619)
- pifithrin inhibits the reaction [icaritin results in decreased expression of PKM mRNA] (PMID 38431053)
- pifithrin inhibits the reaction [icaritin results in decreased expression of PKM protein] (PMID 38431053)
- [pifithrin co-treated with Paclitaxel] results in increased expression of PLK1 protein (PMID 18516295)
- pifithrin inhibits the reaction [[Cysteine Proteinase Inhibitors results in decreased activity of USP8 protein] which results in increased expression of PMAIP1 protein] (PMID 35022897)
- pifithrin inhibits the reaction [goniothalamin results in increased expression of PMAIP1 protein] (PMID 21810437)
- pifithrin inhibits the reaction [Simvastatin results in increased expression of PMAIP1 mRNA] (PMID 20045437)
- pifithrin inhibits the reaction [benzo(a)pyrene diolepoxide I results in increased expression of POLH mRNA] (PMID 27694624)
- pifithrin inhibits the reaction [fotemustine results in increased expression of POLH mRNA] (PMID 25125662)
- pifithrin inhibits the reaction [fotemustine results in increased expression of POLH protein] (PMID 25125662)
- pifithrin inhibits the reaction [Lomustine results in increased expression of POLH protein] (PMID 25125662)
